Usp4: innate immunity interactions
Curated in InnateDB. Organism: Mus musculus.

TRAF6 interacts with Usp4 (physical association). anti tag coimmunoprecipitation, epithelial cell, embryonic kidney cell line, PMID 22262844
Traf6 interacts with Usp4 (physical association). anti bait coimmunoprecipitation, macrophage, PMID 22262844